N-Methylputrescine + Oxygen + H+ <=> 1-Methylpyrrolinium + Hydrogen peroxide + Ammonia
KEGG reaction R04027

Equation:
N-Methylputrescine + Oxygen + H+ <=> 1-Methylpyrrolinium + Hydrogen peroxide + Ammonia

Compounds:
  Oxygen (C00007, O2)
  Ammonia (C00014, NH3)
  Hydrogen peroxide (C00027, H2O2)
  H+ (C00080, H)
  N-Methylputrescine (C02723, C5H14N2)
  1-Methylpyrrolinium (C06178, C5H10N)

Substrate-product pairs:
  N-Methylputrescine / 1-Methylpyrrolinium (RC01052)
  Oxygen / Hydrogen peroxide (RC02755)

Pathways:
  Tropane, piperidine and pyridine alkaloid biosynthesis (map00960)
  Metabolic pathways (map01100)
  Biosynthesis of secondary metabolites (map01110)

Enzymes:
  primary-amine oxidase (EC 1.4.3.21)

Orthologs:
  primary-amine oxidase (AOC3, AOC2, K00276): human AOC2, AOC3; Arabidopsis AT1G31670, AT1G31690, AT1G31710, CuAO1, AT2G42490, AT3G43670, AT4G12290, AO1; E. coli tynA

Comment:
  two-step reaction (see R05334 + R05335)
  see 1.4.3.10
